ARHGAP5 (Homo sapiens): relations recorded in Comparative Toxicogenomics Database
Pathway Commons computed the links between genes from records about chemicals. Many just mean that two genes share a chemical or a treatment in the cited papers.

ARHGAP5 has its expression controlled by NOG [PMID 27188386].
ARHGAP5 is affected by 14-Deoxy-11,12-didehydroandrographolide [PMID 22101062]; 2,2',4,4'-Tetrabromodiphenyl ether [PMID 31675489]; 2,4,6-tribromophenol [PMID 31675489]; 2,4-dibromophenyl 2,4,6-tribromophenyl ether [PMID 31675489]; 3,3',5,5'-tetrabromobisphenol A [PMID 31675489]; 4-hydroxynon-2-enal [PMID 12419474]; Arsenic Trioxide [PMID 20458559]; FR900359 [PMID 37730182]; Lactic Acid [PMID 30423314, 30851411]; Resveratrol [PMID 18089832]; S-(1,2-dichlorovinyl)-L-cysteine [PMID 35811015]; Vincristine [PMID 23649840]; acrylamide [PMID 32763439]; aflatoxin B1 [PMID 27153756]; aflatoxin M1 [PMID 30928695]; aristolochic acid A [PMID 33212167]; benzo[a]pyrene diol epoxide I [PMID 19150397]; cadmium atom [PMID 35301059]; cadmium dichloride [PMID 12160620, 24982889]; caffeine [PMID 35688186]; calcitriol [PMID 16002434]; cisplatin [PMID 27392435, 27594783]; copper(II) sulfate [PMID 19549813]; coumarin [PMID 35688186]; decabromodiphenyl ether [PMID 31675489].
ARHGAP5 is affected by diazinon [PMID 22964155]; dicrotophos [PMID 28302478]; dorsomorphin [PMID 27188386]; doxorubicin [PMID 29803840]; entinostat [PMID 26272509, 27188386]; ethyl methanesulfonate [PMID 23649840]; formaldehyde [PMID 23649840]; hydralazine [PMID 17183730]; irinotecan [PMID 15956246]; methotrexate [PMID 24449571]; methyl methanesulfonate [PMID 23649840]; methylmercury chloride [PMID 23179753, 27188386, 28001369]; nickel sulfate [PMID 22714537]; panobinostat [PMID 26272509, 27188386]; perfluorooctane-1-sulfonic acid [PMID 27153767]; phenobarbital [PMID 19159669]; sodium arsenite [PMID 12760830]; sunitinib [PMID 31533062]; thimerosal [PMID 27188386]; trichostatin A [PMID 24935251, 26272509, 27188386]; urethane [PMID 28818685]; valproic acid [PMID 17183730, 23179753, 24383497, 24935251, 25192806, 25979313 and 4 more].